7,8-dihydroneopterin triphosphate biosynthesis in Haemophilus influenzae (strain 86-028NP)

Class: Cofactor biosynthesis

Sub-pathway: 7,8-dihydroneopterin triphosphate from GTP
Step 1 of 1: GTP cyclohydrolase 1, gene folE (NTHI1683), UniProt Q4QKH4, EC 3.5.4.16
  GTP + H2O = 7,8-dihydroneopterin 3'-triphosphate + formate + H(+) [RHEA:17473]
  Evidence for the pathway: by sequence model
